Alzheimer’s Disease and Green Tea: Epigallocatechin-3-Gallate as a Modulator of Inflammation and Oxidative Stress
Alzheimer’s Disease and Green Tea: Epigallocatechin-3-Gallate as a Modulator of Inflammation and Oxidative Stress. Víctor Valverde-Salazar, et al. Antioxidants (Basel). 2023 Jul;12(7):1460. PMC10376369, F7

Modulation of PI3K/Akt pathway mediated by EGCG. Akt/protein kinase B (PKB) is activated by Phosphatidyl Inositol 3 Kinase (PI3K) (1), which catalyses the conversion of phosphatidyl inositol (4,5) biphosphate (PIP2) into phosphatidyl inositol (3,4,5) triphosphate (PIP3), a process that is reversed by phosphatidylinositol (3,4,5)-triphosphate 3-phosphatase (PTEM) (2). PIP3 also recruits phosphoinositide-dependent kinase 1 (PDK1) to the plasma membrane, activating Akt (3). Akt phosphorylates glycogen synthase kinase 3 (GSK3), inhibiting its function (4). Active GSK3 is able to phosphorylate Mcl-1 (5), which is targeted for proteasomal degradation (6), liberating Bax and Bak proapoptotic factors (7). This causes the permeabilization of the mitochondrial outer membrane, releasing cytochrome c (Cyt C) (8) that attaches to Apaf-1, generating the apoptosome (9), leading to the activation of caspase 3 (10) that induces apoptosis (11). GSK3 also phosphorylates tau, inducing its aggregation and subsequent neurodegeneration (12). EGCG can ultimately increase PI3K and Akt activity (13) and inhibit PTEM in the presence of ROS (14), inhibiting apoptosis (15), phospho-Tau aggregation (16) and, therefore, generating neuroprotection.

Possible Homo sapiens genes, matched automatically to the figure's text: MCL1, BAX, GSK3B, PTEN
